Phosphatidylethanolamine biosynthesis in Burkholderia pseudomallei (strain 1710b)

Class: Phospholipid metabolism

Sub-pathway: phosphatidylethanolamine from CDP-diacylglycerol
Step 2 of 2: Phosphatidylserine decarboxylase proenzyme, gene psd (BURPS1710b_1422), UniProt Q3JUC1, EC 4.1.1.65
  a 1,2-diacyl-sn-glycero-3-phospho-L-serine + H(+) = a 1,2-diacyl-sn-glycero-3-phosphoethanolamine + CO2 [RHEA:20828]
  Cofactors: pyruvate
  Location: Cell membrane; Peripheral membrane protein
  Function: Catalyzes the formation of phosphatidylethanolamine (PtdEtn) from phosphatidylserine (PtdSer).
  Evidence for the pathway: by sequence model
